Organism: Homo sapiens
Source: UniProt tissue, tissue

Members (7):
1. AZIN2, FCMR, FCRLA, NANOS3, PDGFRA, PHLDA1, UBN2

Category: Primary